Pathway figure: Activation of Esterase D by FPD5 Inhibits Growth of A549 Lung Cancer Cells via JAB1/p53 Pathway
Paper: Activation of Esterase D by FPD5 Inhibits Growth of A549 Lung Cancer Cells via JAB1/p53 Pathway. Wen Yao, et al. Genes (Basel). 2022 May;13(5):786. PMC9141839, F7
Text mining of the figure suggests these Homo sapiens genes: ESD, CDC20, CDCA8

Caption: The mechanism of ESD inhibiting growth of A549 lung cancer cells. Activated ESD by FPD5 inhibited p53 to interact with JAB1, thereby reducing p53 exportation from nucleus to cytoplasm. p53 inhibited the expression of CDCA8 and CDC20 and thus arrested the cell cycle of A549 cells at G0/G1 phase and suppressed cell growth.
